# G protein-coupled receptor kinase interactor 1
KEGG ortholog K05737
Symbol: GIT1

Pathways
- Endocytosis (map04144)
- IgSF CAM signaling (map04517)
- Regulation of actin cytoskeleton (map04810)
- Epithelial cell signaling in Helicobacter pylori infection (map05120)

Functional classification
- KEGG Orthology (KO) > Brite Hierarchies > Protein families: genetic information processing > Membrane trafficking
- Membrane trafficking > Endocytosis > Arf GTPases and associated proteins > Arf associated proteins
- Membrane trafficking > Endosome - Golgi transport > Arf GTPases and associated proteins > Arf GTPase associated proteins

Genes in model organisms
- Homo sapiens (human): GIT1
- Mus musculus (house mouse): Git1
- Rattus norvegicus (rat): Git1
- Danio rerio (zebrafish): git1

References
- Manabe R et al. GIT1 functions in a motile, multi-molecular signaling complex that regulates protrusive activity and cell migration. J Cell Sci 115:1497-510 (2002)
